Compound: Chlorendic acid
KEGG compound C19204
Also called: 1,4,5,6,7,7-Hexachloro-5-norbornene-2,3-dicarboxylic acid

[Properties]
  Formula: C9H4Cl6O4
  Exact mass: 385.8241
  Mol weight: 388.83

[Cross-references]
  CAS: 115-28-6
  PubChem: 124489876
